Replication of the SARS-CoV-1 genome

Organism: Homo sapiens
Source: Reactome R-HSA-9682706

The plus strand RNA genome of the human SARS coronavirus 1 (SARS-CoV-1) is replicated by the viral replication-transcription complex (RTC) composed of nonstructural proteins nsp3-nsp16, encoded by open reading frames ORF1a and ORF1b. Two RTC proteins, nsp8 and nsp12, possess 5'-3' RNA-dependent RNA polymerase activity. nsp12 is the main RNA polymerase, while nsp8 is thought to act as an RNA primase. nsp14 acts as a 3'-5' exonuclease, increasing the fidelity of the RTC. nsp14 also has the RNA capping activity and, in concert with nsp16, it caps viral plus strand and minus strand genomic and subgenomic RNAs, which confers stability to viral RNAs by enabling them to escape interferon-mediated innate immune responses of the host. nsp13 is an RNA helicase which is thought to melt secondary structures in the genomic RNA during replication and transcription. The plus strand genomic RNA is first used to synthesize the minus strand genomic RNA complement, which is subsequently used as a template for synthesis of plus strand viral RNA genomes that are packaged into mature virions. For review, please refer to Yang and Leibowitz 2015, Snijder et al. 2016, Fung and Liu 2019.
References, PMID: 25736566, 27712628, 31226023

Part of: SARS-CoV-1 Genome Replication and Transcription

Steps, following the curated links (steps without a link are placed after those that make their inputs):

Reaction 1: Replication transcription complex binds SARS-CoV-1 genomic RNA
Reaction: RTC [double membrane vesicle viral factory outer membrane] + cap-1, polyadenylated SARS coronavirus genomic RNA (plus strand) (NC_004718.3) [cytosol] -> SARS coronavirus gRNA with secondary structure:RTC [double membrane vesicle viral factory outer membrane]
The replication transcription complex (RTC) binds to the 3' end of the viral plus strand genomic RNA to initiate synthesis of the complementary minus strand. A 36 nucleotide sequence from the 3’-UTR of the plus strand, predicted to form a stable stem-loop structure, seems to be the minimal cis-acting RNA element required for the viral RNA-directed RNA polymerase (nsp12) to initiate RNA synthesis. The polyA tail also seems to play a role in the initiation of replication of viral genomic RNA (Ahn et al. 2012).
Where:
  RTC = complex of nsp16:nsp10, nsp3:nsp4:nsp6, nsp7:nsp8:nsp12:nsp14:nsp10:nsp13:nsp15
  nsp16:nsp10 = complex of nsp10, pp1ab-nsp16 (rep)(6776-7073)
  nsp10 = any of nsp10 (1a), nsp10 (rep)
  nsp3:nsp4:nsp6 = complex of nsp3:nsp4, nsp6
  nsp3:nsp4 = complex of nsp3, nsp4
  nsp3 = any of PL-PRO (1a) {N-glycosylated residue}, PL-PRO (rep) {N-glycosylated residue}
  nsp4 = any of pp1a-nsp4, pp1ab-nsp4 (rep)(2741-3240) {N-glycosylated residue at 2871}
  pp1a-nsp4: with N-glycosylated residue at 2871
  nsp6 = any of nsp6 (1a), nsp6 (rep)
  nsp7:nsp8:nsp12:nsp14:nsp10:nsp13:nsp15 = complex of nsp7:nsp8:nsp12:nsp14:nsp10:nsp13, nsp15 hexamer
  nsp7:nsp8:nsp12:nsp14:nsp10:nsp13 = complex of nsp7:nsp8:nsp12:nsp14:nsp10, Helicase (rep)(5302-5902)
  nsp7:nsp8:nsp12:nsp14:nsp10 = complex of Minimal RTC, nsp10:nsp14
  Minimal RTC = complex of nsp7:nsp8, nsp12 (rep), Non-structural protein 8
  nsp7:nsp8 = complex of Non-structural protein 8, Non-structural protein 7
  Non-structural protein 8 = any of nsp8 (1a), nsp8 (rep)
  Non-structural protein 7 = any of nsp7 (1a), nsp7 (rep)
  nsp10:nsp14 = complex of pp1ab-nsp14 (rep)(5903-6429), nsp10
  nsp15 hexamer = complex of 6 pp1ab-nsp15 (rep)(6430-6775)
  cap-1, polyadenylated SARS coronavirus genomic RNA (plus strand) (NC_004718.3): with 5'-end (N7-methyl 5'-triphospho-guanosine)-(2'-O-methyl-adenosine)(2−) residue at 1, Poly(A) at 29751
  SARS coronavirus gRNA with secondary structure:RTC = complex of RTC, cap-1, polyadenylated SARS coronavirus genomic RNA (plus strand) (NC_004718.3)
References, PMID: 22791111
Follows, from another pathway: Uncoating of SARS-CoV-1 Genome (in Attachment and Entry)
Next: step 2

Reaction 2: nsp13 helicase melts secondary structures in SARS-CoV-1 genomic RNA template
Reaction: SARS coronavirus gRNA with secondary structure:RTC [double membrane vesicle viral factory outer membrane] + ATP [cytosol] -> SARS-CoV-1 gRNA:RTC [double membrane vesicle viral factory outer membrane] + ADP [cytosol] + Pi [cytosol]
Enzyme or catalyst: SARS coronavirus gRNA with secondary structure:RTC [double membrane vesicle viral factory outer membrane], 5'-3' RNA helicase activity (active unit: Helicase (rep)(5302-5902)) (EC 5.6.2.5)
nsp13 is an ATP-dependent human SARS coronavirus 1 (SARS-CoV-1) helicase that functions in the 5'-3' direction to unwind double stranded RNAs that have a 5' single strand overhang at least 20 nucleotides long. nsp13 can also act on double strand DNA in vitro, but dsRNA is thought to be its physiological substrate. The catalytic activity of nsp13 is increased in the presence of nsp12, the viral RNA-dependent RNA polymerase. nsp13 is needed for the replication of SARS-CoV-1 and is thought to act by melting secondary structures in the genomic RNA template during replication, and also to be involved in unwinding of RNA duplexes during transcription of viral genes. nsp13 is a promising target for experimental anti-SARS-CoV-1 drugs (Tanner et al. 2003, Ivanov et al. 2004, Bernini et al. 2006, Chen et al. 2009, Lee et al. 2010, Adedeji et al. 2012).
Where:
  SARS-CoV-1 gRNA:RTC = complex of RTC, cap-1, polyadenylated SARS coronavirus genomic RNA (plus strand) (NC_004718.3)
References, PMID: 22615777, 20671029, 19224332, 16579970, 12917423, 15140959
Next: step 3

Reaction 3: nsp8 generates RNA primers
Reaction: NTP(4-) [cytosol] + SARS-CoV-1 gRNA:RTC [double membrane vesicle viral factory outer membrane] -> SARS coronavirus gRNA:RTC:RNA primer [double membrane vesicle viral factory outer membrane] + PPi [cytosol]
Enzyme or catalyst: SARS-CoV-1 gRNA:RTC [double membrane vesicle viral factory outer membrane], RNA-directed RNA polymerase activity (active unit: nsp8 (1a)) (EC 2.7.7.48)
nsp8 functions as an RNA-dependent RNA polymerase (RdRp) that serves as the primase for nsp12, the main RdRp of the SARS coronavirus 1 (SARS-CoV-1) (Imbert et al. 2006), as it is capable of de novo RNA synthesis (te Velthuis et al. 2011). nsp8 synthesizes short oligonucleotides (less than 6 bases long) using genomic RNA as a template. nsp8 requires at least one cytidine residue in the template sequence for its activity. Activity is dependent on manganese ions (Imbert et al. 2006). nsp8 can also extend primers but is 20-fold less efficient than nsp12 (te Velthuis et al. 2011).
Where:
  NTP(4-) = nucleoside 5'-triphoshate(4-)
  SARS coronavirus gRNA:RTC:RNA primer = complex of SARS-CoV-1 gRNA:RTC, RNA primer
References, PMID: 22039154, 17024178
Next: step 4

Reaction 4: nsp12 synthesizes minus strand SARS-CoV-1 genomic RNA complement
Reaction: NTP(4-) [cytosol] + SARS coronavirus gRNA:RTC:RNA primer [double membrane vesicle viral factory outer membrane] -> SARS-CoV-1 gRNA:RTC:nascent RNA minus strand [double membrane vesicle viral factory outer membrane] + PPi [cytosol]
Enzyme or catalyst: SARS coronavirus gRNA:RTC:RNA primer [double membrane vesicle viral factory outer membrane], RNA-directed RNA polymerase activity (active unit: nsp12 (rep)) (EC 2.7.7.48)
Inhibited by: SARS coronavirus gRNA:RTC:RNA primer:RTC inhibitors [double membrane vesicle viral factory outer membrane]
Virally encoded RNA-dependent RNA polymerase (nsp12, also known as RdRP) is the key component of the replication transcription complex (RTC). As the human SARS coronavirus 1 (SARS-CoV-1) is a plus strand RNA virus, nsp12 first synthesizes the complementary minus RNA strand. The purified SARS-CoV-1 nsp12 shows both primer dependent and primer-independent RNA synthesis activities using homopolymeric RNA templates. The catalytic activity of nsp12 is strictly dependent on manganese ions (Mn2+) and primers when the template is a viral-genome-derived RNA representing part of the 3’-UTR of the plus strand with a polyA tail. A 36 nucleotide sequence from the 3’-UTR, predicted to form a stable stem-loop structure, seems to be the minimal cis-acting RNA element required for nsp12 to initiate RNA synthesis (Ahn et al. 2012). The complex of nsp7 and nsp8 confers processivity to nsp12 (Subissi et al. 2014).
Where:
  SARS-CoV-1 gRNA:RTC:nascent RNA minus strand = complex of SARS-CoV-1 gRNA:RTC, SARS-CoV-1 nascent genomic RNA complement (minus strand) (NC_004718.3)
  SARS coronavirus gRNA:RTC:RNA primer:RTC inhibitors = complex of SARS coronavirus gRNA:RTC:RNA primer, RTC inhibitors
  RTC inhibitors = any of molnupiravir, GS5734, simeprevir
  molnupiravir = molnupiravir [Guide to Pharmacology:10737]
  GS5734 = remdesivir [Guide to Pharmacology:10715]
  simeprevir = simeprevir [Guide to Pharmacology:7367]
References, PMID: 22791111, 25197083
Next: step 5

Reaction 5: nsp12 misincorporates a nucleotide in nascent RNA minus strand
Reaction: NTP(4-) [cytosol] + SARS-CoV-1 gRNA:RTC:nascent RNA minus strand [double membrane vesicle viral factory outer membrane] -> PPi [cytosol] + SARS coronavirus gRNA:RTC:nascent RNA minus strand with mismatched nucleotide [double membrane vesicle viral factory outer membrane]
Enzyme or catalyst: SARS coronavirus gRNA:RTC:RNA primer [double membrane vesicle viral factory outer membrane], RNA-directed RNA polymerase activity (active unit: nsp12 (rep)) (EC 2.7.7.48)
Inhibited by: SARS coronavirus gRNA:RTC:RNA primer:RTC inhibitors [double membrane vesicle viral factory outer membrane]
In the presence of functional nsp14, which acts as a 3'-to-5' exonuclease, the mutation rate during human SARS coronavirus 1 (SARS-CoV-1) replication is 9 x 10^-7 (9E-7) per nucleotide per replication cycle or 2.2 x 10^-5 (2.2E-5) non-redundant substitutions per nucleotide, which translates into 2-3 nucleotide substitutions for each replicated SARS-CoV-1 genome. When nsp14 is defective, the mutation rate during SARS-CoV-1 replication increases to 1.2 x 10^-5 (1.2E-5) mutations per nucleotide per replication cycle or 3.34 x 10^-4 (3.34E-4) non-redundant substitutions per nucleotide, which translates into 12-23 nucleotide substitutions for each replicated SARS-CoV-1 genome (Eckerle et al. 2010). Here the process is annotated in two steps, nsp12- mediated misincorporation of a base (this reaction) and nsp14-mediated detection and removal of that base (next reaction).
Where:
  SARS coronavirus gRNA:RTC:nascent RNA minus strand with mismatched nucleotide = complex of SARS-CoV-1 gRNA:RTC, SARS coronavirus nascent genomic RNA complement (minus strand) with mismatched 3' nucleotide (NC_004718.3)
References, PMID: 20463816
Next: step 6

Reaction 6: nsp14 acts as a 3'-to-5' exonuclease to remove misincorporated nucleotides from nascent RNA
Reaction: H2O [cytosol] + SARS coronavirus gRNA:RTC:nascent RNA minus strand with mismatched nucleotide [double membrane vesicle viral factory outer membrane] -> NMP [cytosol] + SARS-CoV-1 gRNA:RTC:nascent RNA minus strand [double membrane vesicle viral factory outer membrane]
Enzyme or catalyst: SARS coronavirus gRNA:RTC:nascent RNA minus strand with mismatched nucleotide [double membrane vesicle viral factory outer membrane], 3'-5'-RNA exonuclease activity (active unit: pp1ab-nsp14 (rep)(5903-6429)) (EC 3.1.13)
nsp14 acts as 3'-5' exonuclease (Minskaia et al. 2006, Chen et al. 2007) that preferentially excises mismatched nucleotides from double stranded RNA (Minskaia et al. 2006, Bouvet et al. 2012). Binding to nsp10 increases the exonuclease activity of nsp14 (Bouvet et al. 2012, Subissi et al. 2014, Bouvet et al. 2014). nsp14 increases the fidelity of human SARS coronavirus 1 (SARS-CoV-1) replication by the nsp12 RNA-dependent RNA polymerase by 21-fold (Eckerle et al. 2010).
Where:
  NMP = ribonucleoside monophosphate
References, PMID: 16549795, 25074927, 20463816, 17927896, 25197083, 22635272
Next: step 7

Reaction 7: RTC completes synthesis of the minus strand genomic RNA complement
Reaction: NTP(4-) [cytosol] + SARS-CoV-1 gRNA:RTC:nascent RNA minus strand [double membrane vesicle viral factory outer membrane] -> SARS-CoV-1 genomic RNA complement (minus strand):RTC [double membrane vesicle viral factory outer membrane] + cap-1, polyadenylated SARS coronavirus genomic RNA (plus strand) (NC_004718.3) [cytosol] + PPi [cytosol]
Enzyme or catalyst: SARS-CoV-1 gRNA:RTC:nascent RNA minus strand [double membrane vesicle viral factory outer membrane], RNA-directed RNA polymerase activity (active unit: nsp12 (rep)) (EC 2.7.7.48)
Inhibited by: SARS-CoV-1 gRNA:RTC:nascent RNA minus strand:RTC inhibitors [double membrane vesicle viral factory outer membrane]
The replication-transcription complex (RTC) completes synthesis of the genomic RNA complement (minus strand). The complex of nsp7 and nsp8 confers processivity to nsp12, the virally encoded RNA-dependent RNA polymerase that replicates the viral genomic RNA, enabling the RTC to complete the RNA synthesis with a very low dissociation rate. nsp7 plays a crucial role in maintaining binding of the RTC to the RNA. nsp14 subunit of the RTC does not affect the processivity (Subissi et al. 2014).
Where:
  SARS-CoV-1 genomic RNA complement (minus strand):RTC = complex of RTC, SARS-CoV-1 genomic RNA complement (minus strand) (NC_004718.3)
  SARS-CoV-1 gRNA:RTC:nascent RNA minus strand:RTC inhibitors = complex of SARS-CoV-1 gRNA:RTC:nascent RNA minus strand, RTC inhibitors
References, PMID: 25197083
Next: step 8
Leads on, in another pathway, to: SUMO-p-N protein dimer binds genomic RNA (in Virion Assembly and Release)

Reaction 8: nsp14 acts as a cap N7 methyltransferase to modify SARS-CoV-1 gRNA complement (minus strand)
Reaction: S-adenosyl-L-methionine [cytosol] + GTP [cytosol] + SARS-CoV-1 genomic RNA complement (minus strand):RTC [double membrane vesicle viral factory outer membrane] + H2O [cytosol] -> S-adenosyl-L-homocysteine [cytosol] + m7GpppA-capped SARS-CoV-1 genomic RNA complement (minus strand):RTC [double membrane vesicle viral factory outer membrane] + Pi [cytosol] + PPi [cytosol]
Enzyme or catalyst: SARS-CoV-1 genomic RNA complement (minus strand):RTC [double membrane vesicle viral factory outer membrane], mRNA 5'-cap (guanine-N7-)-methyltransferase activity (active unit: pp1ab-nsp14 (rep)(5903-6429)) (EC 2.1.1.56)
The genomic and subgenomic mRNAs of SARS-CoV-1 coronavirus, including the minus strand genomic RNA complement, are presumed to be capped at their 5′ end, based on studies of the mouse hepatitis virus (MHV) (Lai and Stohlman 1981) and the equine torovirus (van Vliet et al. 2002). The non-structural protein 14 (nsp14) acts as an RNA guanine-N7-methyltransferase (N7-MTase) that completes the synthesis of the cap-0 on SARS-CoV-1 minus strand genomic RNA. The cap-0 represents N7-methyl guanosine connected to the 5′ nucleotide through a 5′ to 5′ triphosphate linkage, and is also known as m7G cap or m7Gppp cap. The N7-MTase domain maps to the carboxy-terminal part of nsp14 (Chen et al. 2009). Cap-0 formation requires three sequential reactions catalyzed by RNA triphosphatase (TPase), guanylyltransferase (GTase), and N7-MTase. There is no evidence that nsp14 possesses TPase and GTase activities, and no other SARS-CoV-1 proteins with these activities have been identified, so the identities of the enzymes that mediate these required steps remain unknown. Based on the study of the human coronavirus 229E, non-structural protein 13 (nsp13) may have a TPase activity in addition to its established helicase activity (Ivanov and Ziebuhr 2004).
Where:
  S-adenosyl-L-methionine = S-adenosyl-L-methionine zwitterion
  S-adenosyl-L-homocysteine = S-adenosyl-L-homocysteine zwitterion
  m7GpppA-capped SARS-CoV-1 genomic RNA complement (minus strand):RTC = complex of m7GpppA-capped SARS-CoV-1 genomic RNA complement (minus strand) (NC_004718.3), RTC
  m7GpppA-capped SARS-CoV-1 genomic RNA complement (minus strand) (NC_004718.3): with 7-methylguanosine 5'-triphosphate(2−) group at 29751
References, PMID: 15220459, 6165837, 12456663, 19208801
Next: step 9

Reaction 9: nsp16 acts as a cap 2'-O-methyltransferase to modify SARS-CoV-1 gRNA complement (minus strand)
Reaction: S-adenosyl-L-methionine [cytosol] + m7GpppA-capped SARS-CoV-1 genomic RNA complement (minus strand):RTC [double membrane vesicle viral factory outer membrane] -> RTC [double membrane vesicle viral factory outer membrane] + S-adenosyl-L-homocysteine [cytosol] + m7G(5')pppAm-capped SARS-CoV-1 genomic RNA complement (minus strand) (NC_004718.3) [cytosol]
Enzyme or catalyst: m7GpppA-capped SARS-CoV-1 genomic RNA complement (minus strand):RTC [double membrane vesicle viral factory outer membrane], methyltransferase cap1 activity (active unit: pp1ab-nsp16 (rep)(6776-7073)) (EC 2.1.1.57)
The genomic and subgenomic mRNAs of SARS-CoV-1 coronavirus, including the minus strand genomic RNA, are presumed to be capped at their 5′ end, based on studies of the mouse hepatitis virus (MHV) (Lai and Stohlman 1981) and the equine torovirus (van Vliet et al. 2002). Non-structural protein 16 (nsp16) acts as a 2'O-methyltransferase that converts coronavirus cap-0 to cap-1, which was first demonstrated with nsp16 cloned from the feline coronavirus (FCV) (Decroly et al. 2008). Cap-0 represents N7-methyl guanosine connected to the 5′ nucleotide through a 5′ to 5′ triphosphate linkage (also known as m7G cap or m7Gppp cap). Cap-1 is generated by an additional methylation on the 2′O position of the initiating nucleotide, and is also known as m7GpppNm. Non-structural protein 10 (nsp10) acts as an activator of nsp16 and is necessary for cap-1 synthesis (Bouvet et al. 2010, Decroly et al. 2011). Coronavirus RNAs with cap-1 are protected from IFIT-mediated interferon response. IFITs are interferon-induced proteins with tetratricopeptide repeats that recognize unmethylated 2'-O RNAs and act to inhibit expression of virally encoded mRNAs (Menachery et al. 2014).
Where:
  m7G(5')pppAm-capped SARS-CoV-1 genomic RNA complement (minus strand) (NC_004718.3): with 5'-end (N7-methyl 5'-triphospho-guanosine)-(2'-O-methyl-adenosine)(2−) residue at 29751
References, PMID: 18417574, 6165837, 20421945, 24478444, 12456663, 21637813
Next: step 10

Reaction 10: RTC binds SARS-CoV-1 genomic RNA complement (minus strand)
Reaction: RTC [double membrane vesicle viral factory outer membrane] + m7G(5')pppAm-capped SARS-CoV-1 genomic RNA complement (minus strand) (NC_004718.3) [cytosol] -> SARS-CoV-1 gRNA complement (minus strand):RTC [double membrane vesicle viral factory outer membrane]
After synthesizing the complementary minus RNA of the plus strand viral genomic RNA, SARS-CoV-1 replication-transcription complex (RTC) associates with the minus strand to initiate plus strand synthesis and to initiate transcription of subgenomic (sg) mRNAs (Ahn et al. 2012).
Where:
  SARS-CoV-1 gRNA complement (minus strand):RTC = complex of RTC, m7G(5')pppAm-capped SARS-CoV-1 genomic RNA complement (minus strand) (NC_004718.3)
References, PMID: 22791111
Next: step 11

Reaction 11: RTC synthesizes SARS-CoV-1 plus strand genomic RNA
Reaction: NTP(4-) [cytosol] + SARS-CoV-1 gRNA complement (minus strand):RTC [double membrane vesicle viral factory outer membrane] -> RTC [double membrane vesicle viral factory outer membrane] + m7G(5')pppAm-capped SARS-CoV-1 genomic RNA complement (minus strand) (NC_004718.3) [cytosol] + PPi [cytosol] + SARS-CoV-1 genomic RNA (plus strand):RTC [double membrane vesicle viral factory outer membrane]
Enzyme or catalyst: SARS-CoV-1 gRNA complement (minus strand):RTC [double membrane vesicle viral factory outer membrane], RNA-directed RNA polymerase activity (active unit: nsp12 (rep)) (EC 2.7.7.48)
Inhibited by: SARS-CoV-1 gRNA complement (minus strand):RTC:RTC inhibitors [double membrane vesicle viral factory outer membrane]
After synthesizing the complementary minus RNA of the plus strand viral genomic RNA, virally encoded RNA-dependent RNA polymerase (nsp12, also known as RdRP) uses the minus strand as a template to generate viral genomic RNA that can be packaged into virions. Purified SARS-CoV-1 nsp12 shows both primer dependent and primer-independent RNA synthesis activity in vitro. nsp12 is able to initiate RNA synthesis with as little as 37 nucleotides of RNA from the 3’ end of the minus strand viral RNA (complementary to the 5’-UTR of the plus strand genomic RNA - c5’-UTR). Similar to the 3'-UTR of the plus strand, the 3' end of the minus strand (c5’-UTR) is predicted to form a stable stem-loop structure and seems to be the minimal cis-acting RNA element required for nsp12 to initiate RNA synthesis using the minus strand as a template (Ahn et al. 2012). It is unclear if replication of the minus strand is primer-dependent. The complex of nsp7 and nsp8 confers processivity to nsp12 (Subissi et al. 2014).
Where:
  SARS-CoV-1 genomic RNA (plus strand):RTC = complex of RTC, SARS-CoV-1 genomic RNA (plus strand) (NC_004718.3)
  SARS-CoV-1 gRNA complement (minus strand):RTC:RTC inhibitors = complex of SARS-CoV-1 gRNA complement (minus strand):RTC, RTC inhibitors
References, PMID: 22791111, 25197083
Next: step 12

Reaction 12: nsp14 acts as a cap N7 methyltransferase to modify SARS-CoV-1 gRNA (plus strand)
Reaction: S-adenosyl-L-methionine [cytosol] + GTP [cytosol] + H2O [cytosol] + SARS-CoV-1 genomic RNA (plus strand):RTC [double membrane vesicle viral factory outer membrane] -> m7GpppA-capped SARS-CoV-1 genomic RNA (plus strand):RTC [double membrane vesicle viral factory outer membrane] + S-adenosyl-L-homocysteine [cytosol] + Pi [cytosol] + PPi [cytosol]
Enzyme or catalyst: SARS-CoV-1 genomic RNA (plus strand):RTC [double membrane vesicle viral factory outer membrane], mRNA 5'-cap (guanine-N7-)-methyltransferase activity (active unit: pp1ab-nsp14 (rep)(5903-6429)) (EC 2.1.1.56)
The genomic and subgenomic mRNAs of SARS-CoV-1 coronavirus, including the plus strand genomic RNA, are presumed to be capped at their 5′ end, based on studies of the mouse hepatitis virus (MHV) (Lai and Stohlman 1981) and the equine torovirus (van Vliet et al. 2002). Non-structural protein 14 (nsp14) acts as an RNA guanine-N7-methyltransferase (N7-MTase) that completes the synthesis of the cap-0 on the SARS-CoV-1 plus strand genomic RNA. Cap-0 represents N7-methyl guanosine connected to the 5′ nucleotide through a 5′ to 5′ triphosphate linkage, and is also known as m7G cap or m7Gppp cap. The N7-MTase domain maps to the carboxy-terminal part of nsp14 (Chen et al. 2009). Cap-0 formation requires three sequential reactions catalyzed by RNA triphosphatase (TPase), guanylyltransferase (GTase), and N7-MTase. There is no evidence that nsp14 possesses TPase and GTase activities, and no other SARS-CoV-1 proteins with these activities have been identified, so the identities of the enzymes that mediate these required steps remain unknown. Based on the study of the human coronavirus 229E, non-structural protein 13 (nsp13) may have a TPase activity in addition to its established helicase activity (Ivanov and Ziebuhr 2004).
Where:
  m7GpppA-capped SARS-CoV-1 genomic RNA (plus strand):RTC = complex of RTC, m7GpppA-capped SARS-CoV-1 genomic RNA (plus strand) (NC_004718.3)
  m7GpppA-capped SARS-CoV-1 genomic RNA (plus strand) (NC_004718.3): with 7-methylguanosine 5'-triphosphate(2−) group at 1
References, PMID: 15220459, 6165837, 12456663, 19208801
Next: step 13

Reaction 13: nsp16 acts as a cap 2'-O-methyltransferase to modify SARS-CoV-1 gRNA (plus strand)
Reaction: S-adenosyl-L-methionine [cytosol] + m7GpppA-capped SARS-CoV-1 genomic RNA (plus strand):RTC [double membrane vesicle viral factory outer membrane] -> RTC [double membrane vesicle viral factory outer membrane] + S-adenosyl-L-homocysteine [cytosol] + m7G(5')pppAm-capped SARS-CoV-1 genomic RNA (plus strand) (NC_004718.3) [cytosol]
Enzyme or catalyst: m7GpppA-capped SARS-CoV-1 genomic RNA (plus strand):RTC [double membrane vesicle viral factory outer membrane], methyltransferase cap1 activity (active unit: pp1ab-nsp16 (rep)(6776-7073)) (EC 2.1.1.57)
The genomic and subgenomic mRNAs of SARS-CoV-1 coronavirus, including the plus strand genomic RNA, are presumed to be capped at their 5′ end, based on studies of the mouse hepatitis virus (MHV) (Lai and Stohlman 1981) and the equine torovirus (van Vliet et al. 2002). The non-structural protein 16 (nsp16) acts as a 2'O-methyltransferase that converts coronavirus cap-0 to cap-1, which was first demonstrated with nsp16 cloned from the feline coronavirus (FCV) (Decroly et al. 2008). Cap-0 represents N7-methyl guanosine connected to the 5′ nucleotide through a 5′ to 5′ triphosphate linkage (also known as m7G cap or m7Gppp cap). Cap-1 is generated by an additional methylation on the 2′O position of the initiating nucleotide, and is also known as m7GpppNm. Non-structural protein 10 (nsp10) acts as an activator of nsp16 and is necessary for cap-1 synthesis (Bouvet et al. 2010, Decroly et al. 2011). Coronavirus RNAs with cap-1 are protected from IFIT-mediated interferon response, as IFITs recognize unmethylated 2'-O RNAs. IFITs are interferon-induced proteins with tetratricopeptide repeats that recognize unmethylated 2'-O RNAs and act to inhibit expression of virally encoded mRNAs (Menachery et al. 2014).
Where:
  m7G(5')pppAm-capped SARS-CoV-1 genomic RNA (plus strand) (NC_004718.3): with 5'-end (N7-methyl 5'-triphospho-guanosine)-(2'-O-methyl-adenosine)(2−) residue at 1
References, PMID: 18417574, 6165837, 20421945, 24478444, 12456663, 21637813
Next: step 14

Reaction 14: Polyadenylation of SARS-CoV-1 genomic RNA (plus strand)
Reaction: m7G(5')pppAm-capped SARS-CoV-1 genomic RNA (plus strand) (NC_004718.3) + ATP -> cap-1, polyadenylated SARS coronavirus genomic RNA (plus strand) (NC_004718.3) + PPi
Compartment: cytosol
SARS-CoV-1 plus strand genomic RNA, like genomic RNAs of other coronaviruses, possesses a polyadenylation signal in its 3'UTR and is polyadenylated by an undetermined viral RNA polymerase, possibly nsp8 or nsp12 (Spagnolo and Hogue 2000, Peng et al. 2016, Tvarogova et al. 2019).
References, PMID: 10799579, 27760233, 30918070
Leads on, in another pathway, to: SUMO-p-N protein dimer binds genomic RNA (in Virion Assembly and Release)

Reaction 15: SARS-CoV-1 gRNA complement (minus strand):RTC binds RTC inhibitors
Reaction: SARS-CoV-1 gRNA complement (minus strand):RTC + RTC inhibitors -> SARS-CoV-1 gRNA complement (minus strand):RTC:RTC inhibitors
Compartment: double membrane vesicle viral factory outer membrane
Remdesivir (GS-5734) is an investigational nucleotide analogue drug that was developed for its broad spectrum antiviral potential against Ebola and Marburg virus activity (Siegel et al. 2017). It targets and inhibitis viral RNA-dependent RNA polymerase (nsp12, RdRP), the key component of the replication transcription complex (RTC) (Agostini et al. 2018, Brown et al. 2019, Gordon et al. 2020). Remdesivir is being investigated for potential antiviral activity against SARS-CoV-2 by targeting viral replication (Agostini et al. 2018). Gordon et al. demonstrate remdesivir possesses broad antiviral activity against RNA viruses, including SARS-CoV, MERS-CoV and SARS-CoV-2 in-vitro (Gordon et al. 2020b). It could prevent asymptomatic, mild or moderate COVID-19 cases from progressing to severe disease (clinical trials NCT04252664, NCT04257656) but results so far in infected people have been mixed.
EIDD-2801, is an isopropylester prodrug of the ribonucleoside analogue N4-hydroxycytidine (NHC, EIDD-1931) that shows broad spectrum antiviral activity against various RNA viruses including Ebola, Influenza and CoV (Toots et al. 2019). NHC acts as a competitive alternative substrate for virally encoded RNA-dependent RNA polymerases. NHC was shown to inhibit multiple genetically-distinct Bat-CoV viruses in human primary epithelial cells without affecting cell viability. Prophylactic/therapeutic oral administration of NHC reduced lung titers and prevented acute lung failure in C57B/6 mice infected with CoV. The potency of NHC against multiple coronaviruses, its therapeutic efficacy, and oral bioavailability in vivo, all highlight its potential as an effective antiviral against SARS-CoV-2 and other future zoonotic coronaviruses (Sheahan et al. 2020).
References, PMID: 31233808, 31645453, 28124907, 32253226, 29511076, 32094225, 32284326, 32258351

Reaction 16: SARS-CoV-1 gRNA:RTC:nascent RNA minus strand binds RTC inhibitors
Reaction: SARS-CoV-1 gRNA:RTC:nascent RNA minus strand + RTC inhibitors -> SARS-CoV-1 gRNA:RTC:nascent RNA minus strand:RTC inhibitors
Compartment: double membrane vesicle viral factory outer membrane
Remdesivir (GS-5734) is an investigational nucleotide analogue drug that was developed for its broad spectrum antiviral potential against Ebola and Marburg virus activity (Siegel et al. 2017). It targets and inhibits viral RNA-dependent RNA polymerase (nsp12, RdRP), the key component of the replication transcription complex (RTC) (Agostini et al. 2018, Brown et al. 2019, Gordon et al. 2020). Remdesivir is being investigated for potential antiviral activity against SARS-CoV-2 by targeting viral replication (Agostini et al. 2018). Gordon et al. demonstrate remdesivir possesses broad antiviral activity against RNA viruses, including SARS-CoV, MERS-CoV and SARS-CoV-2 in-vitro (Gordon et al. 2020b). It could prevent asymptomatic, mild or moderate COVID-19 cases from progressing to severe disease (clinical trials NCT04252664, NCT04257656) but results so far in infected people have been mixed.
Molnupiravir (EIDD-2801) is an isopropylester prodrug of the ribonucleoside analogue N4-hydroxycytidine (NHC, EIDD-1931) that shows broad spectrum antiviral activity against various RNA viruses including Ebola, Influenza and CoV (Toots et al. 2019). NHC acts as a competitive alternative substrate for virally encoded RNA-dependent RNA polymerases. NHC was shown to inhibit multiple genetically-distinct Bat-CoV viruses in human primary epithelial cells without affecting cell viability. Prophylactic/therapeutic oral administration of NHC reduced lung titers and prevented acute lung failure in C57B/6 mice infected with CoV. The potency of NHC against multiple coronaviruses, its therapeutic efficacy, and oral bioavailability in vivo, all highlight its potential as an effective antiviral against SARS-CoV-2 and other future zoonotic coronaviruses (Sheahan et al. 2020). The clinical trial NCT04575584 was terminated prematurely for ethical reasons because molnupiravir reached its endpoint of effectiveness against COVID-19.
References, PMID: 31233808, 31645453, 28124907, 32253226, 29511076, 32094225, 32284326, 32258351

Reaction 17: SARS coronavirus gRNA:RTC:RNA primer binds RTC inhibitors
Reaction: SARS coronavirus gRNA:RTC:RNA primer + RTC inhibitors -> SARS coronavirus gRNA:RTC:RNA primer:RTC inhibitors
Compartment: double membrane vesicle viral factory outer membrane
Remdesivir (GS-5734) is an investigational nucleotide analogue drug that was developed for its broad spectrum antiviral potential against Ebola and Marburg virus activity (Siegel et al. 2017). It targets and inhibits viral RNA-dependent RNA polymerase (nsp12, RdRP), the key component of the replication transcription complex (RTC) (Agostini et al. 2018, Brown et al. 2019, Gordon et al. 2020). Remdesivir is being investigated for potential antiviral activity against SARS-CoV-2 by targeting viral replication (Agostini et al. 2018). Gordon et al. demonstrate remdesivir possesses broad antiviral activity against RNA viruses, including SARS-CoV, MERS-CoV and SARS-CoV-2 in-vitro (Gordon et al. 2020b). It could prevent asymptomatic, mild or moderate COVID-19 cases from progressing to severe disease (clinical trials NCT04252664, NCT04257656) but results so far in infected people have been mixed.
Molnupiravir (EIDD-2801) is an isopropylester prodrug of the ribonucleoside analogue N4-hydroxycytidine (NHC, EIDD-1931) that shows broad spectrum antiviral activity against various RNA viruses including Ebola, Influenza and CoV (Toots et al. 2019). NHC acts as a competitive alternative substrate for virally encoded RNA-dependent RNA polymerases. NHC was shown to inhibit multiple genetically-distinct Bat-CoV viruses in human primary epithelial cells without affecting cell viability. Prophylactic/therapeutic oral administration of NHC reduced lung titers and prevented acute lung failure in C57B/6 mice infected with CoV. The potency of NHC against multiple coronaviruses, its therapeutic efficacy, and oral bioavailability in vivo, all highlight its potential as an effective antiviral against SARS-CoV-2 and other future zoonotic coronaviruses (Sheahan et al. 2020). The clinical trial NCT04575584 was terminated prematurely for ethical reasons because molnupiravir reached its endpoint of effectiveness against COVID-19.
References, PMID: 31233808, 31645453, 28124907, 32253226, 29511076, 32094225, 32284326, 32258351

Reaction 18: nsp16 binds VHL
Reaction: pp1ab-nsp16 (rep)(6776-7073) + VHL -> nsp16:VHL
Compartment: cytosol
Human von Hippel Lindau (VHL) protein, a tumor suppressor that acts as a component of an E3 ubiquitin ligase complex, interacts with the non-structural protein 16 (nsp16) of the human SARS coronavirus 1 (SARS-CoV-1) and the mouse hepatitis virus, also a coronavirus. VHL negatively regulates SARS-CoV-1 replication, but the exact mechanism is not known (Yu et al. 2015).
Where:
  nsp16:VHL = complex of pp1ab-nsp16 (rep)(6776-7073), VHL
References, PMID: 25732088

Reaction 19: nsp13 binds DDX5
Reaction: DDX5 + Helicase (rep)(5302-5902) -> nsp13:DDX5
Compartment: cytosol
nsp13, the helicase of the human SARS coronavirus 1 (SARS-CoV-1) binds to DDX5, a host protein implicated in transcription, pre-mRNA processing, RNA degradation, RNA export, ribosome assembly and translation. DDX5 knockdown inhibits viral replication (Chen et al. 2009).
Where:
  nsp13:DDX5 = complex of DDX5, Helicase (rep)(5302-5902)
References, PMID: 19224332

Reaction 20: nsp15 binds RB1
Reaction: RB1 + nsp15 hexamer -> nsp15:RB1
Compartment: cytosol
Human SARS coronavirus 1 (SARS-CoV-1) non-structural protein 15 (nsp15) contains the LXCXE/D motif characteristic of proteins that bind to the retinoblastoma protein RB1. Binding to human RB1 increases the endonuclease activity of nsp15 but is not required for it. RB1 bound to nsp15 is retained in the cytosol. Interaction of nsp15 with RB1 likely affects the cell cycle of infected cells and probably modulates cytotoxicity of SARS-CoV-1 (Bhardwaj et al. 2012).
Where:
  nsp15:RB1 = complex of RB1, nsp15 hexamer
References, PMID: 22301153
Follows, from another pathway: nsp15 forms a hexamer (in Assembly of the SARS-CoV-1 Replication-Transcription Complex (RTC))

Reaction 21: ZCRB1 binds 5'UTR of SARS-CoV-1 genomic RNA
Reaction: ZCRB1 + SARS-CoV-1 genomic RNA (plus strand) (NC_004718.3) -> ZCRB1:SARS-CoV-1 genomic RNA (plus strand)
Compartment: cytosol
Human zinc finger CCHC-type and RNA-binding motif-containing protein 1 (ZCRB1, also known as MADP1) binds to the 5'UTR of the plus strand genomic RNA of the SARS-CoV-1, as well as other coronaviruses, infectious bronchitis virus (IBV) and human coronavirus OC43. ZCRB1 normally localizes to the nucleus, where it is a component of the U12-type spliceosome. Upon infection with a coronavirus, ZCRB1 appears in the cytosol. Binding of ZCRB1 to the 5'UTR stem of coronavirus genomic RNA is thought to be necessary for efficient transcription of viral genes (Tan et al. 2012).
Where:
  ZCRB1:SARS-CoV-1 genomic RNA (plus strand) = complex of ZCRB1, SARS-CoV-1 genomic RNA (plus strand) (NC_004718.3)
References, PMID: 22362731

Members (4): DDX5, RB1, VHL, ZCRB1
Severe acute respiratory syndrome-related coronavirus genes: 1a, NC_004718.3, rep